Interaction of caffeine with the SOS response pathway in Escherichia coli
Interaction of caffeine with the SOS response pathway in Escherichia coli. Alyssa K Whitney, et al. Gut Pathog. 2015;7:21. PMC4539924, F1

E. coli SOS response pathway. SOS response pathway in E. coli cells involving recombination repair (recA), trans-lesion synthesis (umuC), and nucleotide excision repair (uvrA).
